RHEA:46608: non-specific serine/threonine protein kinase (part 6 of 10)

- Mus musculus (Mouse): Gm7168, Sperm motility kinase Y (A0AUV4); Obscn, Obscurin (A2AAJ9; experimental; PMID:23392350); Map3k15, Mitogen-activated protein kinase kinase kinase 15 (A2AQW0; by similarity); Ttn, Titin (A2ASS6; by similarity); Kalrn, Kalirin (A2CG49; by similarity); Smoktcr, Sperm motility kinase Tcr mutant form (A2KF29); Smok3a, Sperm motility kinase 3A (C0HKC8; by similarity); Smok3b, Sperm motility kinase 3B (C0HKC9; by similarity); Map3k19, Mitogen-activated protein kinase kinase kinase 19 (E9Q3S4); Mknk1, MAP kinase-interacting serine/threonine-protein kinase 1 (O08605; experimental; PMID:9155017); Map3k4, Mitogen-activated protein kinase kinase kinase 4 (O08648); Bub1, Mitotic checkpoint serine/threonine-protein kinase BUB1 (O08901; physiological direction left-to-right; by similarity); Mapk12, Mitogen-activated protein kinase 12 (O08911); Map2k3, Dual specificity mitogen-activated protein kinase kinase 3 (O09110; by similarity); Map3k5, Mitogen-activated protein kinase kinase kinase 5 (O35099; experimental; PMID:16648474); Chek1, Serine/threonine-protein kinase Chk1 (O35280; experimental; PMID:18243098); Clk2, Dual specificity protein kinase CLK2 (O35491); Clk3, Dual specificity protein kinase CLK3 (O35492; experimental; PMID:10585269); Clk4, Dual specificity protein kinase CLK4 (O35493); Cdk14, Cyclin-dependent kinase 14 (O35495); Nek2, Serine/threonine-protein kinase Nek2 (O35942); Srpk2, SRSF protein kinase 2 (O54781; experimental; PMID:9446799); Dapk3, Death-associated protein kinase 3 (O54784; experimental; PMID:15096528, PMID:16219639, PMID:23071094, PMID:9488481); Limk2, LIM domain kinase 2 (O54785; physiological direction left-to-right; by similarity); Csnk2a2, Casein kinase II subunit alpha' (O54833); Tssk2, Testis-specific serine/threonine-protein kinase 2 (O54863; experimental; PMID:23599433); Nlk, Serine/threonine-protein kinase NLK (O54949; experimental; PMID:15004007, PMID:17785444); Tnk2, Activated CDC42 kinase 1 (O54967); Slk, STE20-like serine/threonine-protein kinase (O54988); Mapkapk5, MAP kinase-activated protein kinase 5 (O54992; experimental; PMID:20640477); Tlk2, Serine/threonine-protein kinase tousled-like 2 (O55047; by similarity); Stk10, Serine/threonine-protein kinase 10 (O55098); Aurkb, Aurora kinase B (O70126; experimental; PMID:24034696); Tesk1, Dual specificity testis-specific protein kinase 1 (O70146); Ulk1, Serine/threonine-protein kinase ULK1 (O70405; curator inference; PMID:22539723); Srpk1, SRSF protein kinase 1 (O70551; experimental; PMID:10390541, PMID:9446799); Cask, Peripheral plasma membrane protein CASK (O70589); Ikbkb, Inhibitor of nuclear factor kappa-B kinase subunit beta (O88351; experimental; PMID:38621137); Aurkc, Aurora kinase C (O88445); Pak1, Serine/threonine-protein kinase PAK 1 (O88643; by similarity); Stk16, Serine/threonine-protein kinase 16 (O88697); Hunk, Hormonally up-regulated neu tumor-associated kinase (O88866); Hipk1, Homeodomain-interacting protein kinase 1 (O88904); Mos, Proto-oncogene serine/threonine-protein kinase mos (P00536); Araf, Serine/threonine-protein kinase A-Raf (P04627); Prkaca, cAMP-dependent protein kinase catalytic subunit alpha (P05132; experimental; PMID:10805756, PMID:19223768); Pim1, Serine/threonine-protein kinase pim-1 (P06803); Phkg1, Phosphorylase b kinase gamma catalytic chain, skeletal muscle/heart isoform (P07934); Camk4, Calcium/calmodulin-dependent protein kinase type IV (P08414); Sbk3, Uncharacterized serine/threonine-protein kinase SBK3 (P0C5K0); Sbk2, Serine/threonine-protein kinase SBK2 (P0C5K1); Prkg1, cGMP-dependent protein kinase 1 (P0C605); Cdk1, Cyclin-dependent kinase 1 (P11440; experimental; PMID:36264786); Camk2a, Calcium/calmodulin-dependent protein kinase type II subunit alpha (P11798; experimental; PMID:23502535); Nme1, Nucleoside diphosphate kinase A (P15532; physiological direction left-to-right; by similarity); Prkce, Protein kinase C epsilon type (P16054; by similarity); Rps6ka1, Ribosomal protein S6 kinase alpha-1 (P18653); Rps6ka3, Ribosomal protein S6 kinase alpha-3 (P18654); Prkca, Protein kinase C alpha type (P20444; by similarity); Clk1, Dual specificity protein kinase CLK1 (P22518; physiological direction left-to-right; experimental; PMID:1825055, PMID:1986248); Prkch, Protein kinase C eta type (P23298); Cdk11b, Cyclin-dependent kinase 11B (P24788; physiological direction left-to-right; by similarity); Braf, Serine/threonine-protein kinase B-raf (P28028; by similarity); Camk2b, Calcium/calmodulin-dependent protein kinase type II subunit beta (P28652); Prkcd, Protein kinase C delta type (P28867; experimental; PMID:22265677); Cdk4, Cyclin-dependent kinase 4 (P30285; experimental; PMID:1423597); Akt1, RAC-alpha serine/threonine-protein kinase (P31750; experimental; PMID:23684622, PMID:26235620); Map2k1, Dual specificity mitogen-activated protein kinase kinase 1 (P31938); Ttk, Dual specificity protein kinase TTK (P35761; by similarity); Map2k4, Dual specificity mitogen-activated protein kinase kinase 4 (P47809); Mapk14, Mitogen-activated protein kinase 14 (P47811; experimental; PMID:18669639, PMID:22375048); Cit, Citron Rho-interacting kinase (P49025; experimental; PMID:9792683); Mapkapk2, MAP kinase-activated protein kinase 2 (P49138; experimental; PMID:12456657, PMID:17906627, PMID:9628873); Cdk5, Cyclin-dependent kinase 5 (P49615); Nek1, Serine/threonine-protein kinase Nek1 (P51954; experimental; PMID:1382974); Pkm, Pyruvate kinase PKM (P52480; physiological direction left-to-right; by similarity); Map3k1, Mitogen-activated protein kinase kinase kinase 1 (P53349); Plk2, Serine/threonine-protein kinase PLK2 (P53351); Limk1, LIM domain kinase 1 (P53668; physiological direction left-to-right; by similarity); Dmpk, Myotonin-protein kinase (P54265; physiological direction left-to-right; curator inference; PMID:15598648); Pim3, Serine/threonine-protein kinase pim-3 (P58750); Ripk2, Receptor-interacting serine/threonine-protein kinase 2 (P58801; physiological direction left-to-right; experimental; PMID:19473975); Mapk1, Mitogen-activated protein kinase 1 (P63085); Prkcg, Protein kinase C gamma type (P63318; by similarity); Prkacb, cAMP-dependent protein kinase catalytic subunit beta (P68181); Prkcb, Protein kinase C beta type (P68404; by similarity); Map4k1, Mitogen-activated protein kinase kinase kinase kinase 1 (P70218; experimental; PMID:11509653, PMID:9003777); Map2k6, Dual specificity mitogen-activated protein kinase kinase 6 (P70236); Pkn1, Serine/threonine-protein kinase N1 (P70268; by similarity); Rock1, Rho-associated protein kinase 1 (P70335; physiological direction left-to-right; by similarity); Rock2, Rho-associated protein kinase 2 (P70336); Ciita, MHC class II transactivator (P79621; by similarity); Tnik, Traf2 and NCK-interacting protein kinase (P83510; by similarity); Wnk1, Serine/threonine-protein kinase WNK1 (P83741; by similarity); Prkdc, DNA-dependent protein kinase catalytic subunit (P97313; by similarity); Uhmk1, Serine/threonine-protein kinase Kist (P97343; curator inference); Cdk2, Cyclin-dependent kinase 2 (P97377; experimental; PMID:23853094); Aurka, Aurora kinase A (P97477; by similarity); Map4k4, Mitogen-activated protein kinase kinase kinase kinase 4 (P97820; experimental; PMID:10669731, PMID:9135144); Prkcq, Protein kinase C theta type (Q02111; by similarity); Prkcz, Protein kinase C zeta type (Q02956; experimental; PMID:27187150); Mark3, MAP/microtubule affinity-regulating kinase 3 (Q03141; by similarity); Cdk7, Cyclin-dependent kinase 7 (Q03147; by similarity); Eif2ak2, Interferon-induced, double-stranded RNA-activated protein kinase (Q03963); Cdk16, Cyclin-dependent kinase 16 (Q04735; experimental; PMID:16461345, PMID:22184064, PMID:22796189, PMID:26305884); Mak, Serine/threonine-protein kinase MAK (Q04859; by similarity); Cdk18, Cyclin-dependent kinase 18 (Q04899); Mark2, Serine/threonine-protein kinase MARK2 (Q05512); Map3k8, Mitogen-activated protein kinase kinase kinase 8 (Q07174); Plk1, Serine/threonine-protein kinase PLK1 (Q07832; experimental; PMID:22405274); Trio, Triple functional domain protein (Q0KL02); Cdk12, Cyclin-dependent kinase 12 (Q14AX6); Myo3b, Myosin-IIIb (Q1EG27); Map3k13, Mitogen-activated protein kinase kinase kinase 13 (Q1HKZ5); Gsk3a, Glycogen synthase kinase-3 alpha (Q2NL51); Lmtk2, Serine/threonine-protein kinase LMTK2 (Q3TYD6); Cdkl4, Cyclin-dependent kinase-like 4 (Q3TZA2); Map3k9, Mitogen-activated protein kinase kinase kinase 9 (Q3U1V8); Mast3, Microtubule-associated serine/threonine-protein kinase 3 (Q3U214; physiological direction left-to-right; by similarity); Ulk3, Serine/threonine-protein kinase ULK3 (Q3U3Q1; by similarity); Nek10, Serine/threonine-protein kinase Nek10 (Q3UGM2; by similarity); Wnk2, Serine/threonine-protein kinase WNK2 (Q3UH66; by similarity); Lrrk1, Leucine-rich repeat serine/threonine-protein kinase 1 (Q3UHC2; by similarity); Aak1, AP2-associated protein kinase 1 (Q3UHJ0; by similarity); Pak6, Serine/threonine-protein kinase PAK 6 (Q3ULB5); Cdk10, Cyclin-dependent kinase 10 (Q3UMM4); Mapkapk3, MAP kinase-activated protein kinase 3 (Q3UMW7); Cdkl5, Cyclin-dependent kinase-like 5 (Q3UTQ8); Cdc42bpa, Serine/threonine-protein kinase MRCK alpha (Q3UU96); Ksr2, Kinase suppressor of Ras 2 (Q3UVC0; by similarity); Ttbk2, Tau-tubulin kinase 2 (Q3UVR3); Hipk4, Homeodomain-interacting protein kinase 4 (Q3V016); Cdk15, Cyclin-dependent kinase 15 (Q3V3A1; by similarity); Prkaa1, 5'-AMP-activated protein kinase catalytic subunit alpha-1 (Q5EG47; by similarity); Taok1, Serine/threonine-protein kinase TAO1 (Q5F2E8); Tnni3k, Serine/threonine-protein kinase TNNI3K (Q5GIG6; by similarity); Fam20c, Extracellular serine/threonine protein kinase FAM20C (Q5MJS3; experimental; PMID:22900076); Brsk1, Serine/threonine-protein kinase BRSK1 (Q5RJI5); Lrrk2, Leucine-rich repeat serine/threonine-protein kinase 2 (Q5S006; experimental; PMID:26824392, PMID:28720718, PMID:29125462); Mylk4, Myosin light chain kinase family member 4 (Q5SUV5); Rskr, Ribosomal protein S6 kinase-related protein (Q5SYL1); Dyrk2, Dual specificity tyrosine-phosphorylation-regulated kinase 2 (Q5U4C9; by similarity); Lmtk3, Serine/threonine-protein kinase LMTK3 (Q5XJV6; by similarity); Mast2, Microtubule-associated serine/threonine-protein kinase 2 (Q60592; experimental; PMID:8246979); Sik1, Serine/threonine-protein kinase SIK1 (Q60670; experimental; PMID:15177563, PMID:16148943, PMID:17468767, PMID:19244231); Map3k12, Mitogen-activated protein kinase kinase kinase 12 (Q60700; experimental; PMID:7983011, PMID:8663324); Csnk2a1, Casein kinase II subunit alpha (Q60737; by similarity); Plk3, Serine/threonine-protein kinase PLK3 (Q60806); Akt2, RAC-beta serine/threonine-protein kinase (Q60823; curator inference; PMID:26286748, PMID:31548312); Ripk1, Receptor-interacting serine/threonine-protein kinase 1 (Q60855; experimental; PMID:24059293, PMID:27819682, PMID:28701375, PMID:29440439, PMID:30988283, PMID:31511692, PMID:31519886, PMID:31519887, PMID:31827280, PMID:32269263, PMID:38272024); Pak3, Serine/threonine-protein kinase PAK 3 (Q61036); Map3k2, Mitogen-activated protein kinase kinase kinase 2 (Q61083); Map3k3, Mitogen-activated protein kinase kinase kinase 3 (Q61084); Ksr1, Kinase suppressor of Ras 1 (Q61097; experimental; PMID:21441104); Prp4k, Serine/threonine-protein kinase PRP4 homolog (Q61136; physiological direction left-to-right; by similarity); Map4k2, Mitogen-activated protein kinase kinase kinase kinase 2 (Q61161; experimental; PMID:8643544); Dyrk1a, Dual specificity tyrosine-phosphorylation-regulated kinase 1A (Q61214; experimental; PMID:20167603); Tssk1b, Testis-specific serine/threonine-protein kinase 1 (Q61241; experimental; PMID:23599433); Prkg2, cGMP-dependent protein kinase 2 (Q61410); Mapk6, Mitogen-activated protein kinase 6 (Q61532); Mapk10, Mitogen-activated protein kinase 10 (Q61831); Melk, Maternal embryonic leucine zipper kinase (Q61846); Pim2, Serine/threonine-protein kinase pim-2 (Q62070); Map3k7, Mitogen-activated protein kinase kinase kinase 7 (Q62073; by similarity); Prkci, Protein kinase C iota type (Q62074); Prkd1, Serine/threonine-protein kinase D1 (Q62101); Atm, Serine-protein kinase ATM (Q62388; experimental; PMID:11571274); Irak1, Interleukin-1 receptor-associated kinase 1 (Q62406); Speg, Striated muscle-specific serine/threonine-protein kinase (Q62407); Mapk3, Mitogen-activated protein kinase 3 (Q63844); Map2k2, Dual specificity mitogen-activated protein kinase kinase 2 (Q63932; experimental; PMID:10409742); Nuak1, NUAK family SNF1-like kinase 1 (Q641K5; physiological direction left-to-right; by similarity); Cdk6, Cyclin-dependent kinase 6 (Q64261); Plk4, Serine/threonine-protein kinase PLK4 (Q64702; by similarity); Map3k10, Mitogen-activated protein kinase kinase kinase 10 (Q66L42); Brsk2, Serine/threonine-protein kinase BRSK2 (Q69Z98; experimental; PMID:22669945); Cdk13, Cyclin-dependent kinase 13 (Q69ZA1); Stk36, Serine/threonine-protein kinase 36 (Q69ZM6; by similarity); Sik3, Serine/threonine-protein kinase SIK3 (Q6P4S6; by similarity); Mapk4, Mitogen-activated protein kinase 4 (Q6P5G0); Oxsr1, Serine/threonine-protein kinase OSR1 (Q6P9R2; experimental; PMID:16382158, PMID:21486947); Bcr, Breakpoint cluster region protein (Q6PAJ1; physiological direction left-to-right; by similarity); Ttbk1, Tau-tubulin kinase 1 (Q6PCN3); Dclk2, Serine/threonine-protein kinase DCLK2 (Q6PGN3); Camk2d, Calcium/calmodulin-dependent protein kinase type II subunit delta (Q6PHZ2); Dstyk, Dual serine/threonine and tyrosine protein kinase (Q6XUX1); Taok2, Serine/threonine-protein kinase TAO2 (Q6ZQ29); Stk40, Serine/threonine-protein kinase 40 (Q7TNL3); Rps6ka6, Ribosomal protein S6 kinase alpha-6 (Q7TPS0); Nek5, Serine/threonine-protein kinase Nek5 (Q7TSC3); Stk38l, Serine/threonine-protein kinase 38-like (Q7TSE6); Lats2, Serine/threonine-protein kinase LATS2 (Q7TSJ6; by similarity); Cdc42bpb, Serine/threonine-protein kinase MRCK beta (Q7TT50; by similarity); Dcaf1, DDB1- and CUL4-associated factor 1 (Q80TR8); Wnk4, Serine/threonine-protein kinase WNK4 (Q80UE6; experimental; PMID:21486947); Taf1, Transcription initiation factor TFIID subunit 1 (Q80UV9); Cdc42bpg, Serine/threonine-protein kinase MRCK gamma (Q80UW5; by similarity); Vrk1, Serine/threonine-protein kinase VRK1 (Q80X41; experimental; PMID:14645249); Map3k11, Mitogen-activated protein kinase kinase kinase 11 (Q80XI6); Wnk3, Serine/threonine-protein kinase WNK3 (Q80XP9; by similarity); Mapk15, Mitogen-activated protein kinase 15 (Q80Y86); Aatk, Serine/threonine-protein kinase LMTK1 (Q80YE4); Dapk1, Death-associated protein kinase 1 (Q80YE7); Cdk3, Cyclin-dependent kinase 3 (Q80YP0); Stk35, Serine/threonine-protein kinase 35 (Q80ZW0); Mast4, Microtubule-associated serine/threonine-protein kinase 4 (Q811L6; by similarity); Stk17b, Serine/threonine-protein kinase 17B (Q8BG48; by similarity); Stk32a, Serine/threonine-protein kinase 32A (Q8BGW6; by similarity); Pck2, Phosphoenolpyruvate carboxykinase [GTP], mitochondrial (Q8BH04; physiological direction left-to-right; by similarity); Nim1k, Serine/threonine-protein kinase NIM1 (Q8BHI9; by similarity); Dyrk4, Dual specificity tyrosine-phosphorylation-regulated kinase 4 (Q8BI55; by similarity); Csnk1a1, Casein kinase I isoform alpha (Q8BK63); Smg1, Serine/threonine-protein kinase SMG1 (Q8BKX6); Cdkl3, Cyclin-dependent kinase-like 3 (Q8BLF2); Rps6kc1, Ribosomal protein S6 kinase delta-1 (Q8BLK9); Vrk2, Serine/threonine-protein kinase VRK2 (Q8BN21; physiological direction left-to-right; by similarity); Map4k5, Mitogen-activated protein kinase kinase kinase kinase 5 (Q8BPM2; by similarity); Prkaa2, 5'-AMP-activated protein kinase catalytic subunit alpha-2 (Q8BRK8; by similarity); Rps6kb1, Ribosomal protein S6 kinase beta-1 (Q8BSK8; experimental; PMID:11500364, PMID:24161930); Csnk1g1, Casein kinase I isoform gamma-1 (Q8BTH8); Pak4, Serine/threonine-protein kinase PAK 4 (Q8BTW9); Csnk1g2, Casein kinase I isoform gamma-2 (Q8BVP5); Camk1d, Calcium/calmodulin-dependent protein kinase type 1D (Q8BW96); Cdk19, Cyclin-dependent kinase 19 (Q8BWD8; by similarity); Dclk3, Serine/threonine-protein kinase DCLK3 (Q8BWQ5); Pkn2, Serine/threonine-protein kinase N2 (Q8BWW9; physiological direction left-to-right; experimental; PMID:17403031); Taok3, Serine/threonine-protein kinase TAO3 (Q8BYC6); Lats1, Serine/threonine-protein kinase LATS1 (Q8BYR2; by similarity); Prkd2, Serine/threonine-protein kinase D2 (Q8BZ03; experimental; PMID:20819079); Ankk1, Ankyrin repeat and protein kinase domain-containing protein 1 (Q8BZ25); Nuak2, NUAK family SNF1-like kinase 2 (Q8BZN4; by similarity); Pak5, Serine/threonine-protein kinase PAK 5 (Q8C015); Rps6ka5, Ribosomal protein S6 kinase alpha-5 (Q8C050; experimental; PMID:12628924); Camkk2, Calcium/calmodulin-dependent protein kinase kinase 2 (Q8C078); Gm4922, Sperm motility kinase Z (Q8C0N0); Mastl, Serine/threonine-protein kinase greatwall (Q8C0P0; by similarity); Nek11, Serine/threonine-protein kinase Nek11 (Q8C0Q4; by similarity); Tlk1, Serine/threonine-protein kinase tousled-like 1 (Q8C0V0; by similarity); Stk-ps2, Putative sperm motility kinase W (Q8C0V7); Sperm motility kinase X (Q8C0X8); Tssk5, Testis-specific serine/threonine-protein kinase 5 (Q8C1R0; by similarity); Csnk1g3, Casein kinase I isoform gamma-3 (Q8C4X2); Mknk2, MAP kinase-interacting serine/threonine-protein kinase 2 (Q8CDB0; experimental; PMID:9155017); Map2k7, Dual specificity mitogen-activated protein kinase kinase 7 (Q8CE90; experimental; PMID:9535930, PMID:9891090); Pask, PAS domain-containing serine/threonine-protein kinase (Q8CEE6); Cdkl1, Cyclin-dependent kinase-like 1 (Q8CEQ0); Sik2, Serine/threonine-protein kinase SIK2 (Q8CFH6; experimental; PMID:12624099, PMID:29211348); Pak2, Serine/threonine-protein kinase PAK 2 (Q8CIN4; physiological direction left-to-right; by similarity); Mark4, MAP/microtubule affinity-regulating kinase 4 (Q8CIP4; by similarity); Trpm6, Transient receptor potential cation channel subfamily M member 6 (Q8CIR4; experimental; PMID:28821869); Pkn3, Serine/threonine-protein kinase N3 (Q8K045); Cdk17, Cyclin-dependent kinase 17 (Q8K0D0); Nek9, Serine/threonine-protein kinase Nek9 (Q8K1R7; physiological direction left-to-right; by similarity); Prkd3, Serine/threonine-protein kinase D3 (Q8K1Y2); Myo3a, Myosin-IIIa (Q8K3H5); Pdik1l, Serine/threonine-protein kinase PDIK1L (Q8QZR7; by similarity); Stk32c, Serine/threonine-protein kinase 32C (Q8QZV4; by similarity); Sbk1, Serine/threonine-protein kinase SBK1 (Q8QZX0); Rps6kl1, Ribosomal protein S6 kinase-like 1 (Q8R2S1); Cdk8, Cyclin-dependent kinase 8 (Q8R3L8); Irak4, Interleukin-1 receptor-associated kinase 4 (Q8R4K2); Camkk1, Calcium/calmodulin-dependent protein kinase kinase 1 (Q8VBY2); Tesk2, Dual specificity testis-specific protein kinase 2 (Q8VCT9); Pik3r4, Phosphoinositide 3-kinase regulatory subunit 4 (Q8VD65); Dapk2, Death-associated protein kinase 2 (Q8VDF3; by similarity); Map3k21, Mitogen-activated protein kinase kinase kinase 21 (Q8VDG6; by similarity); Snrk, SNF-related serine/threonine-protein kinase (Q8VDU5; by similarity); Mark1, Serine/threonine-protein kinase MARK1 (Q8VHJ5; by similarity); Camk1g, Calcium/calmodulin-dependent protein kinase type 1G (Q91VB2; experimental; PMID:12637513); Stk38, Serine/threonine-protein kinase 38 (Q91VJ4; by similarity); Mapk8, Mitogen-activated protein kinase 8 (Q91Y86; experimental; PMID:11562351, PMID:11602244, PMID:16166642, PMID:16618812, PMID:19966288, PMID:21297631, PMID:22441692, PMID:29153991, PMID:9096336, PMID:9207092, PMID:9393873); Pskh1, Serine/threonine-protein kinase H1 (Q91YA2; physiological direction left-to-right; by similarity); Camk1, Calcium/calmodulin-dependent protein kinase type 1 (Q91YS8); Bmp2k, BMP-2-inducible protein kinase (Q91Z96; experimental; PMID:11500515); Alpk2, Alpha-protein kinase 2 (Q91ZB0; curator inference); Nek8, Serine/threonine-protein kinase Nek8 (Q91ZR4); Riok1, Serine/threonine-protein kinase RIO1 (Q922Q2; by similarity); Prkx, cAMP-dependent protein kinase catalytic subunit PRKX (Q922R0); Dyrk3, Dual specificity tyrosine-phosphorylation-regulated kinase 3 (Q922Y0; experimental; PMID:12356771, PMID:20167603); Trpm7, Transient receptor potential cation channel subfamily M member 7 (Q923J1; curator inference; PMID:11161216); Camk2g, Calcium/calmodulin-dependent protein kinase type II subunit gamma (Q923T9); Alpk3, Alpha-protein kinase 3 (Q924C5; by similarity); Stk33, Serine/threonine-protein kinase 33 (Q924X7; physiological direction left-to-right; experimental; PMID:37146716, PMID:38781365); Tssk6, Testis-specific serine/threonine-protein kinase 6 (Q925K9; experimental; PMID:15870294, PMID:23599433); Cdk9, Cyclin-dependent kinase 9 (Q99J95; physiological direction left-to-right; by similarity); Map4k3, Mitogen-activated protein kinase kinase kinase kinase 3 (Q99JP0; by similarity); Stk26, Serine/threonine-protein kinase 26 (Q99JT2; by similarity); Stk24, Serine/threonine-protein kinase 24 (Q99KH8); Gak, Cyclin-G-associated kinase (Q99KY4; by similarity); Pink1, Serine/threonine-protein kinase PINK1, mitochondrial (Q99MQ3; experimental; PMID:24652937, PMID:25474007, PMID:29123128, PMID:32484300); Stk31, Serine/threonine-protein kinase 31 (Q99MW1); Raf1, RAF proto-oncogene serine/threonine-protein kinase (Q99N57; physiological direction left-to-right; by similarity); Tp53rkb, EKC/KEOPS complex subunit Tp53rkb (Q99PW4; by similarity); Riok2, Serine/threonine-protein kinase RIO2 (Q9CQS5; by similarity); Alpk1, Alpha-protein kinase 1 (Q9CXB8; by similarity); Tssk3, Testis-specific serine/threonine-protein kinase 3 (Q9D2E1; physiological direction left-to-right; experimental; PMID:16336268); Tssk4, Testis-specific serine/threonine-protein kinase 4 (Q9D411; experimental; PMID:17927909, PMID:23054012, PMID:23599433, PMID:25361759, PMID:26940607); Riok3, Serine/threonine-protein kinase RIO3 (Q9DBU3; physiological direction left-to-right; by similarity); Csnk1d, Casein kinase I isoform delta (Q9DC28; physiological direction left-to-right; experimental; PMID:10848614, PMID:17101137, PMID:19414593, PMID:20192920); Ern1, Serine/threonine-protein kinase/endoribonuclease IRE1 (Q9EQY0; experimental; PMID:25164867); Sgk3, Serine/threonine-protein kinase Sgk3 (Q9ERE3); Hipk3, Homeodomain-interacting protein kinase 3 (Q9ERH7); Ripk4, Receptor-interacting serine/threonine-protein kinase 4 (Q9ERK0); Nek6, Serine/threonine-protein kinase Nek6 (Q9ES70; experimental; PMID:20595392); Nek7, Serine/threonine-protein kinase Nek7 (Q9ES74; physiological direction left-to-right; by similarity); Pkmyt1, Membrane-associated tyrosine- and threonine-specific cdc2-inhibitory kinase (Q9ESG9; by similarity); Map3k20, Mitogen-activated protein kinase kinase kinase 20 (Q9ESL4; physiological direction left-to-right; experimental; PMID:11042189); Cdk20, Cyclin-dependent kinase 20 (Q9JHU3); Stk3, Serine/threonine-protein kinase 3 (Q9JI10; physiological direction left-to-right; by similarity); Stk4, Serine/threonine-protein kinase 4 (Q9JI11; physiological direction left-to-right; by similarity); Fastk, Fas-activated serine/threonine kinase (Q9JIX9; by similarity); Pbk, Lymphokine-activated killer T-cell-originated protein kinase (Q9JJ78); Stk32b, Serine/threonine-protein kinase 32B (Q9JJX8; by similarity); Atr, Serine/threonine-protein kinase ATR (Q9JKK8; physiological direction left-to-right; by similarity); Cilk1, Serine/threonine-protein kinase ICK (Q9JKV2; experimental; PMID:15988018, PMID:24797473); Dclk1, Serine/threonine-protein kinase DCLK1 (Q9JLM8); Mtor, Serine/threonine-protein kinase mTOR (Q9JLN9; experimental; PMID:11792863, PMID:18566586); Mink1, Misshapen-like kinase 1 (Q9JM52; experimental; PMID:10708748); Csnk1e, Casein kinase I isoform epsilon (Q9JMK2; physiological direction left-to-right; experimental; PMID:19414593); Cdkl2, Cyclin-dependent kinase-like 2 (Q9QUK0); Ulk2, Serine/threonine-protein kinase ULK2 (Q9QY01); Pnck, Calcium/calmodulin-dependent protein kinase type 1B (Q9QYK9); Smok2b, Sperm motility kinase 2B (Q9QYZ3; experimental; PMID:10647005); Smok1, Sperm motility kinase 1 (Q9QYZ4); Smok2a, Sperm motility kinase 2A (Q9QYZ6); Eif2ak4, eIF-2-alpha kinase GCN2 (Q9QZ05; experimental; PMID:10504407, PMID:10655230, PMID:16601681); Ripk3, Receptor-interacting serine/threonine-protein kinase 3 (Q9QZL0; experimental; PMID:10490590, PMID:24059293, PMID:24095729, PMID:32200799, PMID:32296175); Hipk2, Homeodomain-interacting protein kinase 2 (Q9QZR5; experimental; PMID:11780126); Sgk2, Serine/threonine-protein kinase Sgk2 (Q9QZS5); Nek3, Serine/threonine-protein kinase Nek3 (Q9R0A5); Nrk, Nik-related protein kinase (Q9R0G8); Ikbke, Inhibitor of nuclear factor kappa-B kinase subunit epsilon (Q9R0T8; by similarity); Mast1, Microtubule-associated serine/threonine-protein kinase 1 (Q9R1L5; by similarity); Stk11, Serine/threonine-protein kinase STK11 (Q9WTK7; experimental; PMID:24093678, PMID:25002183); Map3k6, Mitogen-activated protein kinase kinase kinase 6 (Q9WTR2; experimental; PMID:17210579); Mapk9, Mitogen-activated protein kinase 9 (Q9WTU6; experimental; PMID:11562351, PMID:16973441, PMID:22441692, PMID:29153991, PMID:9806643); Akt3, RAC-gamma serine/threonine-protein kinase (Q9WUA6); Mapk11, Mitogen-activated protein kinase 11 (Q9WUI1); Map3k14, Mitogen-activated protein kinase kinase kinase 14 (Q9WUL6); Tbk1, Serine/threonine-protein kinase TBK1 (Q9WUN2; by similarity); Rps6ka2, Ribosomal protein S6 kinase alpha-2 (Q9WUT3); Gsk3b, Glycogen synthase kinase-3 beta (Q9WV60; experimental; PMID:23542741); Sgk1, Serine/threonine-protein kinase Sgk1 (Q9WVC6); Mok, MAPK/MAK/MRK overlapping kinase (Q9WVS4; experimental; PMID:10421840); Map2k5, Dual specificity mitogen-activated protein kinase kinase 5 (Q9WVS7); Mapk7, Mitogen-activated protein kinase 7 (Q9WVS8); Srpk3, SRSF protein kinase 3 (Q9Z0G2); Cdc7, Cell division cycle 7-related protein kinase (Q9Z0H0; physiological direction left-to-right; by similarity); Haspin, Serine/threonine-protein kinase haspin (Q9Z0R0; by similarity); Dyrk1b, Dual specificity tyrosine-phosphorylation-regulated kinase 1B (Q9Z188; experimental; PMID:12633499); Mapk13, Mitogen-activated protein kinase 13 (Q9Z1B7; physiological direction left-to-right; experimental; PMID:19135240); Nek4, Serine/threonine-protein kinase Nek4 (Q9Z1J2; experimental; PMID:10529384); Rps6kb2, Ribosomal protein S6 kinase beta-2 (Q9Z1M4); Bub1b, Mitotic checkpoint serine/threonine-protein kinase BUB1 beta (Q9Z1S0; physiological direction left-to-right; by similarity); Stk39, STE20/SPS1-related proline-alanine-rich protein kinase (Q9Z1W9; experimental; PMID:16382158); Chek2, Serine/threonine-protein kinase Chk2 (Q9Z265); Pdpk1, 3-phosphoinositide-dependent protein kinase 1 (Q9Z2A0; experimental; PMID:10075713, PMID:16336268, PMID:19047061); Eif2ak3, Eukaryotic translation initiation factor 2-alpha kinase 3 (Q9Z2B5; physiological direction left-to-right; experimental; PMID:16418533, PMID:21543844); Rps6ka4, Ribosomal protein S6 kinase alpha-4 (Q9Z2B9; by similarity); Ern2, Serine/threonine-protein kinase/endoribonuclease IRE2 (Q9Z2E3; by similarity); Eif2ak1, Eukaryotic translation initiation factor 2-alpha kinase 1 (Q9Z2R9; physiological direction left-to-right; experimental; PMID:12767237, PMID:11726526, PMID:9822714); Stk25, Serine/threonine-protein kinase 25 (Q9Z2W1; by similarity)
- Mycobacterium tuberculosis (strain ATCC 25177 / H37Ra): pknB, Serine/threonine-protein kinase PknB (A5TY84; experimental; PMID:24816602); pknA, Serine/threonine-protein kinase PknA (A5TY85; experimental; PMID:11856348, PMID:17068335, PMID:18557704); pknE, Serine/threonine-protein kinase PknE (A5U3A3; physiological direction left-to-right; experimental; PMID:24816602); pknF, Serine/threonine-protein kinase PknF (A5U3A6; experimental; PMID:24816602)
- Mycobacterium tuberculosis (strain ATCC 25618 / H37Rv): pknL, Serine/threonine-protein kinase PknL (P9WI63; experimental; PMID:18175374, PMID:18276158, PMID:19457863); pknK, Serine/threonine-protein kinase PknK (P9WI65; experimental; PMID:19251699); pknJ, Serine/threonine-protein kinase PknJ (P9WI67; experimental; PMID:20185505, PMID:20520732); pknI, Serine/threonine-protein kinase PknI (P9WI69; experimental; PMID:15177288, PMID:16256441); pknH, Serine/threonine-protein kinase PknH (P9WI71; experimental; PMID:14690440, PMID:15043876, PMID:16585755, PMID:17286964, PMID:20630871); pknG, Serine/threonine-protein kinase PknG (P9WI73; experimental; PMID:11496007, PMID:15186418, PMID:19019160, PMID:19638631); pknF, Serine/threonine-protein kinase PknF (P9WI75; experimental; PMID:11496007, PMID:15135525, PMID:19201798, PMID:21622570); pknE, Serine/threonine-protein kinase PknE (P9WI77; experimental; PMID:12927792); pknD, Serine/threonine-protein kinase PknD (P9WI79; experimental; PMID:17242402, PMID:17411339, PMID:24309377, PMID:30642988); pknB, Serine/threonine-protein kinase PknB (P9WI81; experimental; PMID:10531215, PMID:12548283, PMID:12950916, PMID:15978616, PMID:15985609, PMID:15987910, PMID:19826007, PMID:33868202); pknA, Serine/threonine-protein kinase PknA (P9WI83; experimental; PMID:15985609); Rv1364c, Multidomain regulatory protein Rv1364c (P9WLZ7; curator inference)
- Mycobacterium tuberculosis (strain CDC 1551 / Oshkosh): pknL, Serine/threonine-protein kinase PknL (P9WI62); pknK, Serine/threonine-protein kinase PknK (P9WI64); pknJ, Serine/threonine-protein kinase PknJ (P9WI66; experimental; PMID:20185505); pknI, Serine/threonine-protein kinase PknI (P9WI68; by similarity); pknH, Serine/threonine-protein kinase PknH (P9WI70); pknG, Serine/threonine-protein kinase PknG (P9WI72); pknF, Serine/threonine-protein kinase PknF (P9WI74); pknE, Serine/threonine-protein kinase PknE (P9WI76); pknD, Serine/threonine-protein kinase PknD (P9WI78; by similarity); pknB, Serine/threonine-protein kinase PknB (P9WI80); pknA, Serine/threonine-protein kinase PknA (P9WI82); MT1410, Multidomain regulatory protein MT1410 (P9WLZ6; by similarity)
- Mycolicibacterium smegmatis (strain ATCC 700084 / mc(2)155) (Mycobacterium smegmatis): pknB, Serine/threonine-protein kinase PknB (A0QNG1); pknG, Serine/threonine-protein kinase PknG (A0QQK3; experimental; PMID:19210624)
- Oryctolagus cuniculus (Rabbit): CDK14, Cyclin-dependent kinase 14 (B6A7Q3); PRKCZ, Protein kinase C zeta type (O19111; by similarity); PRKG1, cGMP-dependent protein kinase 1 (O77676); CAMK2D, Calcium/calmodulin-dependent protein kinase type II subunit delta (O77708); ROCK1, Rho-associated protein kinase 1 (O77819; physiological direction left-to-right; by similarity); PHKG1, Phosphorylase b kinase gamma catalytic chain, skeletal muscle/heart isoform (P00518); PRKCB, Protein kinase C beta type (P05772; by similarity); PRKCA, Protein kinase C alpha type (P10102; by similarity); PRKCG, Protein kinase C gamma type (P10829; by similarity); PRKCE, Protein kinase C epsilon type (P10830; by similarity); PKM, Pyruvate kinase PKM (P11974; physiological direction left-to-right; by similarity); MAP2K1, Dual specificity mitogen-activated protein kinase kinase 1 (P29678); EIF2AK1, Eukaryotic translation initiation factor 2-alpha kinase 1 (P33279; physiological direction left-to-right; by similarity); CSNK2A1, Casein kinase II subunit alpha (P33674; by similarity); MAPKAPK2, MAP kinase-activated protein kinase 2 (P49139; by similarity); CSNK1A1, Casein kinase I isoform alpha (P67828); RPS6KB1, Ribosomal protein S6 kinase beta-1 (P67998; by similarity); CSNK1D, Casein kinase I isoform delta (P81123; physiological direction left-to-right; by similarity); DYRK1A, Dual specificity tyrosine-phosphorylation-regulated kinase 1A (P85051; experimental; PMID:11311120); PAK2, Serine/threonine-protein kinase PAK 2 (Q29502; physiological direction left-to-right; by similarity); STK17A, Serine/threonine-protein kinase 17A (Q9GM70); CDKL2, Cyclin-dependent kinase-like 2 (Q9TTK0); SGK1, Serine/threonine-protein kinase Sgk1 (Q9XT18)
- Oryza sativa subsp. indica (Rice): LECRK1, G-type lectin S-receptor-like serine/threonine-protein kinase LECRK1 (A0A075F7E9; curator inference); MPK13, Mitogen-activated protein kinase 13 (A2X0M1); CDKG-1, Cyclin-dependent kinase G-1 (A2X6X1); MPK5, Mitogen-activated protein kinase 5 (A2XFC8); OSK3, Serine/threonine protein kinase OSK3 (A2XFF4; by similarity); LECRK2, G-type lectin S-receptor-like serine/threonine-protein kinase LECRK2 (A2XQD3; curator inference); CDKG-2, Cyclin-dependent kinase G-2 (A2XUW1); OsI_16820, Salt tolerance receptor-like cytoplasmic kinase 1 (A2XW02; by similarity); CDKD-1, Cyclin-dependent kinase D-1 (A2Y4B6); OsI_021818, Protein kinase G11A (A2YBX5); CDKF-1, Cyclin-dependent kinase F-1 (A2YCH5); OsI_023634, Serine/threonine-protein kinase ATR (A2YH41); WNK1, Probable serine/threonine-protein kinase WNK1 (A2YMV6); SAPK2, Serine/threonine-protein kinase SAPK2 (A2YNT8); SAPK3, Serine/threonine-protein kinase SAPK3 (A2ZAB5); NEK2, Serine/threonine-protein kinase Nek2 (A2ZMH2); BAK1, LRR receptor kinase BAK1 (B8BB68; curator inference); OSK4, Serine/threonine protein kinase OSK4 (B8BBT7; by similarity); XA21, Receptor kinase-like protein Xa21 (Q1MX30; experimental; PMID:11927577); LECRK4, G-type lectin S-receptor-like serine/threonine-protein kinase LECRK4 (Q25AG2; curator inference); LECRK3, G-type lectin S-receptor-like serine/threonine-protein kinase LECRK3 (Q25AG3; curator inference); HD6, Casein kinase II subunit alpha-2 (Q9AR27; curator inference)
